# 2-Methoxy-estradiol-17beta 3-glucuronide
KEGG compound C11131

[Properties]
* Formula: C25H34O9
* Exact mass: 478.2203
* Mol weight: 478.53

[Reactions]
* 2-Methoxy-17beta-estradiol + UDP-glucuronate <=> 2-Methoxy-estradiol-17beta 3-glucuronide + UDP (R04354, EC 2.4.1.17)

[Pathways]
* Steroid hormone biosynthesis (map00140)

[Classification]
* Lipids > ST  Sterol lipids > ST02 Steroids > ST0201 C18 steroids (estrogens) and derivatives
* Lipids > ST  Sterol lipids > ST05 Steroid conjugates > ST0501 Glucuronides

[Cross-references]
* PubChem: 13313
* ChEBI: 36491
* LIPIDMAPS: LMST05010009 LMST05020009
* J-GLOBAL: J506.208J
